Automatic matches of the figure's words to Homo sapiens gene names (unchecked): ARSB, GPNMB, MITF
Automatic matches of the figure's words to Mus musculus gene names (unchecked): Arsb, Gpnmb, Mitf

Caption: (A) When ARSB activity is normal, the 4-sulfate group at the non-reducing end of the C4S chain is removed from C4S and the binding of SHP2 to C4S is not increased. Hence, SHP2 can remove tyrosine phosphate from p38. (B) When ARSB is reduced and chondroitin 4-sulfation is increased, SHP2 binding to C4S is increased and SHP2 activity is reduced. There is inhibition of removal of tyrosine phosphate from p38, leading to increased phosphorylation of p38 and of MITF, leading to activation of the GPNMB promoter. [ARSB = arylsulfatase B; C4S = chondroitin 4-sulfate; GPNMB = glycoprotein (transmembrane) NMB; MITF = microphthalmia-associated transcription factor; P = phosphate; S = sulfate]
Paper: Inhibition of Phosphatase Activity Follows Decline in Sulfatase Activity and Leads to Transcriptional Effects through Sustained Phosphorylation of Transcription Factor MITF. Sumit Bhattacharyya, et al. PLoS One. 2016;11(4):e0153463. PMC4831796, F7
Pathway figure: Inhibition of Phosphatase Activity Follows Decline in Sulfatase Activity and Leads to Transcriptional Effects through Sustained Phosphorylation of Transcription Factor MITF
